Organism: Homo sapiens

Complexes listed under this subunit:
1. VHL-TBP1-HIF1A complex: [this subunit], VHL, HIF1A [CORUM, Compleat; PMID 14556007]
2. BP-SMAD complex: BACH1, SMAD9, GJB6, [this subunit], ERCC3, MXI1, KLF10, TGFBI [CORUM, Compleat; PMID 16101586]

Subunit: PSMC3